MNXR166886: reaction in the MetaNetX namespace

Reaction: ergosteryl ester (MNXM5739) + H2O (WATER) = a carboxylate (MNXM739611) + ergosterol (MNXM741449)
Not balanced or not checked.
Compounds:
- ergosteryl ester (MNXM5739; chebi:52320), C29H43O2*, charge 0, SMILES [*]C(=O)O[C@H]1CC[C@@]2(C)C(=CC=C3[C@@H]4CC[C@H]([C@H](C)/C=C/[C@H](C)C(C)C)[C@@]4(C)CC[C@@H]32)C1
- H2O (WATER; mnx:WATER), H2O, charge 0, SMILES [H]O[H]
- a carboxylate (MNXM739611; chebi:29067), CO2*, charge -1, SMILES [*]C(=O)[O-]
- ergosterol (MNXM741449; chebi:16933), C28H44O, charge 0, SMILES CC(C)[C@@H](C)/C=C/[C@@H](C)[C@H]1CC[C@H]2C3=CC=C4C[C@@H](O)CC[C@]4(C)[C@H]3CC[C@]12C

The same reaction in each source database:
- Rhea 33539: ergosteryl ester + H2O = ergosterol + a carboxylate + H(+)
